Pathway: propanoyl-CoA degradation
Organism: Rhodococcus erythropolis (Arthrobacter picolinophilus)

Class: Metabolic intermediate metabolism

Sub-pathway: succinyl-CoA from propanoyl-CoA
Step 1 of 3: Propionyl-CoA carboxylase beta chain, gene pccB, UniProt Q06101, EC 6.4.1.3
  propanoyl-CoA + hydrogencarbonate + ATP = (S)-methylmalonyl-CoA + ADP + phosphate + H(+) [RHEA:23720]
